Organism: Homo sapiens

Subunits
E3 ubiquitin-protein ligase CBL (CBL, UniProt P22681), EC 6.3.2.-. Participates in signal transduction in hematopoietic cells. Adapter protein that functions as a negative regulator of many signaling pathways that start from receptors at the cell surface. Acts as an E3 ubiquitin-protein ligase, which accepts ubiquitin from specific E2 ubiquitin-conjugating enzymes, and then transfers it to substrates promoting their degradation by the proteasome. Recognizes activated receptor tyrosine kinases, including PDGFA, EGF and CSF1, and terminates signaling
Endophilin-A3 (SH3GL3, UniProt Q99963). Implicated in endocytosis. May recruit other proteins to membranes with high curvature (By similarity).
SH3 domain-containing kinase-binding protein 1 (SH3KBP1, UniProt Q96B97). Adapter protein involved in regulating diverse signal transduction pathways. Involved in the regulation of endocytosis and lysosomal degradation of ligand-induced receptor tyrosine kinases, including EGFR and MET/hepatocyte growth factor receptor, through a association with CBL and endophilins. The association with CBL, and thus the receptor internalization, may inhibited by an interaction with PDCD6IP and/or SPRY2. Involved in regulation of ligand-dependent endocytosis of the IgE receptor. Attenuates phosphatidylinositol 3-kinase activity by interaction with its regulatory subunit (By similarity). May be involved in regulation of cell adhesion; promotes the interaction between TTK2B and PDCD6IP. May be involved in the regulation of cellular stress response via the MAPK pathways through its interaction with MAP3K4. Is involved in modulation of tumor necrosis factor mediated apoptosis. Plays a role in the regulation of cell morphology and cytoskeletal organization. Required in the control of cell shape and migration.

Enzyme or complex: CIN85-SH3GL3-CBL complex